Organism: Staphylococcus carnosus subsp. carnosus TM300
Source: RegPrecise 3
Regulator type: Transcription factor
Regulation mode: activator
Size: 2 genes in 1 operons
Method: comparative genomics reconstruction; positions are relative to the first gene's start codon

Regulated operons:
- manP-manA. Site: ATTGCCACTAGTAACGGCAAT at -79 (score 7). Genes: manP (Sca_2440): PTS system, mannose-specific IIB component (EC 2.7.1.69) / PTS system, mannose-specific IIC component (EC 2.7.1.69) / PTS system, mannose-specific IIA component (EC 2.7.1.69); manA (Sca_2439): Mannose-6-phosphate isomerase (EC 5.3.1.8).

Regulon: ManR regulon
Biological process: Mannose utilization
Effector: ManP, mannose-specific enzyme IIBCA PTS component; HPr, phosphocarrier protein
Regulator family: BglG
Regulator locus tag: Sca_2441
Regulog: ManR - Staphylococcaceae
